mu-Opioid receptor agonist
KEGG drug group DG01563

## Class
  Neuropsychiatric agent
  DG01564  Opioid receptor agonist

## Members
  Fentanyl
  D00320  Fentanyl (JAN/USP/INN)  <JP/US>
  D01399  Fentanyl citrate (JP19/USP)  <JP/US>
  D10811  Fentanyl hydrochloride (JAN)
  Alfentanil
  D07122  Alfentanil (INN)
  D00835  Alfentanil hydrochloride (USP)
  Sufentanil
  D05938  Sufentanil (USAN/INN)
  D00845  Sufentanil citrate (USP)  <US>
  Remifentanil
  D08473  Remifentanil (INN)
  D01177  Remifentanil hydrochloride (JAN/USAN)  <JP/US>
  Morphine
  D08233  Morphine (BAN)
  D00842  Morphine sulfate (USP); Morphine sulfate hydrate (JP19)  <JP/US>
  D02271  Morphine hydrochloride hydrate (JP19)  <JP>
  D08234  Morphine tartrate
  Hydromorphone
  D08047  Hydromorphone (INN)
  D00839  Hydromorphone hydrochloride (JAN/USP)  <JP/US>
  Dihydrocodeine
  D07831  Dihydrocodeine (INN)
  D01481  Dihydrocodeine phosphate (JP19)  <JP>
  D03825  Dihydrocodeine bitartrate (USP)
  D07832  Dihydrocodeine thiocyanate
  Oxymorphone
  D08323  Oxymorphone (INN)
  D00844  Oxymorphone hydrochloride (USP)  <US>
  Pethidine
  D08343  Pethidine (INN)
  D01383  Meperidine hydrochloride (USP); Pethidine hydrochloride (JP19)  <JP/US>
  Dextropropoxyphene
  D07809  Dextropropoxyphene (INN)
  D00482  Propoxyphene hydrochloride (USAN)  <US>
  D05632  Propoxyphene napsylate (USAN)
  Tilidine
  D08597  Tilidine (INN)
  D06147  Tilidine hydrochloride (USAN)
  Tramadol
  D08623  Tramadol (INN)
  D01355  Tramadol hydrochloride (JP19/USP)  <JP/US>
  Tapentadol
  D06007  Tapentadol (USAN/INN)
  D10199  Tapentadol hydrochloride (JAN)  <US>
  Methadone
  D08195  Methadone (BAN)
  D02102  Methadone hydrochloride (JAN/USP)  <JP/US>
  Levacetylmethadol
  D04716  Levomethadyl acetate (USAN); Levacetylmethadol (INN)
  D00840  Levomethadyl acetate hydrochloride (USAN)
  Levomethadone
  D08121  Levomethadone (INN)
  D08122  Levomethadone hydrochloride
  Diamorphine
  D07286  Diamorphine (BAN)
  D07810  Diacetylmorphine hydrochloride
  Diphenoxylate
  D07861  Diphenoxylate (INN)
  D03860  Diphenoxylate hydrochloride (USP)
  Difenoxin
  D03809  Difenoxin (USAN/INN)
  D11583  Difenoxin hydrochloride
  Ethylmorphine
  D07929  Ethylmorphine (BAN)
  D02205  Ethylmorphine hydrochloride hydrate (JP19)
  Hydrocodone
  D08045  Hydrocodone (INN)
  D03725  Hydrocodone bitartrate (USP)  <US>
  D04461  Hydrocodone polistirex (USAN)
  D08046  Hydrocodone hydrochloride
  Codeine
  C06174  Codeine
  D00195  Codeine (USP)
  D02101  Codeine phosphate (USP); Codeine phosphate hydrate (JP19)  <JP>
  D03579  Codeine polistirex (USAN)
  D03580  Codeine sulfate (USP)  <US>
  D07740  Codeine hydrochloride
  D07557  O-Acetyldihydrocodeine hydrochloride
  Levorphanol
  D08123  Levorphanol (INN)
  D00841  Levorphanol tartrate (USP)  <US>
  Carfentanil
  D07620  Carfentanil (INN)
  D03405  Carfentanil citrate (USAN)
  D03156  Brifentanil hydrochloride (USAN)
  D04764  Lofentanil oxalate (USAN)
  D04973  Methadyl acetate (USAN); Acetylmethadol (INN)
  D05048  Mirfentanil hydrochloride (USAN)
  D05217  Ocfentanil hydrochloride (USAN)
  D06268  Trimeperidine (INN)
  D12660  Alphacetylmethadol (INN)
  D12661  Betacetylmethadol (INN)
  D12666  Alphameprodine (INN)
  D12667  Betameprodine (INN)
  D12668  Clonitazene (INN)
  D12669  Etonitazene (INN)
  D12674  Alphamethadol (INN)
  D12675  Betamethadol (INN)
  D12678  Alphaprodine (INN)
  D12679  Betaprodine (INN)
  D12680  Etoxeridine (INN)
  D12681  Hydroxypethidine (INN)
  D12682  Furethidine (INN)
  D12683  Piminodine (INN)
  D12685  Benzethidine (INN)
  D12686  Hydromorphinol (INN)
  D12687  Levophenacylmorphan (INN)
  D12688  Phenomorphan (INN)
  D12689  Methyldihydromorphine (INN)
  D12690  Metopon (BAN)
  D12691  Methyldesorphine (INN)
  D12692  Norlevorphanol (INN)
  D12693  Phenampromide (INN)
  D12694  Diampromide (INN)
  D12696  Levomethorphan (INN)
  D12697  Morpheridin (INN)
  D13025  Properidine (INN)
